Saquinavir
organism not stated, Comparative Toxicogenomics Database, MeSH D019258

Effects on cell and tissue processes:
- Saquinavir inhibits the reaction [TNF protein results in increased apoptotic process], in Cell Line, Tumor (PMID 12578750)
- Saquinavir results in decreased cell population proliferation, in Cell Line, Tumor (PMID 18000394)
